Regulated entity: PDK1
Type: protein
Organism: Homo sapiens
Identifier: Q15118
Protein name: [Pyruvate dehydrogenase (acetyl-transferring)] kinase isozyme 1, mitochondrial

Curated causal relations that act on it:
- AKT1 (RAC-alpha serine/threonine-protein kinase) up-regulates the activity of PDK1 by phosphorylation at Thr346 (APRPRVEtSRAVPLA).
  Evidence (PMID 27505672; in vitro): Using a phosphoproteomics screen, we now show that active Akt accumulates in the mitochondria during hypoxia and phosphorylates pyruvate dehydrogenase kinase 1 (PDK1) on Thr346 to inactivate the pyruvate dehydrogenase complex.
- AKT2 (RAC-beta serine/threonine-protein kinase) up-regulates the activity of PDK1 by phosphorylation at Thr346 (APRPRVEtSRAVPLA).
  Evidence (PMID 27505672; in vitro): Using a phosphoproteomics screen, we now show that active Akt accumulates in the mitochondria during hypoxia and phosphorylates pyruvate dehydrogenase kinase 1 (PDK1) on Thr346 to inactivate the pyruvate dehydrogenase complex.
- FGFR1 (Fibroblast growth factor receptor 1) up-regulates PDK1 by phosphorylation at Tyr244 (RRLCDLYyINSPELE), Tyr136 (AEDAKAIyDFTDTVI), Tyr243 (ARRLCDLyYINSPEL).
  Evidence (PMID 22195962; Homo sapiens): Mitochondrial pdhk1 is tyrosine phosphorylated and activated by fgfr1 in cancer cells further mass spectrometric analysis identified three tyrosine residues of pdhk1, including y136, y243 and y244, that are phosphorylated by fgfr1
- PGK1 (Phosphoglycerate kinase 1) up-regulates the activity of PDK1 by phosphorylation at Thr338 (LFNYMYStAPRPRVE).
  Evidence (PMID 26942675; Homo sapiens): Mitochondrial PGK1 acts as a protein kinase to phosphorylate pyruvate dehydrogenase kinase 1 (PDHK1) at T338, which activates PDHK1 to phosphorylate and inhibit the pyruvate dehydrogenase (PDH) complex.
- HIF-1 complex (complex: ARNT, HIF1A) up-regulates the quantity of PDK1 by transcriptional regulation.
  Evidence (PMID 16517405; Mus musculus): We found that HIF-1 also actively suppresses metabolism through the tricarboxylic acid cycle (TCA) by directly trans-activating the gene encoding pyruvate dehydrogenase kinase 1 (PDK1). PDK1 inactivates the TCA cycle enzyme, pyruvate dehydrogenase (PDH), which converts pyruvate to acetyl-CoA.
- HIF-1 complex (complex: ARNT, HIF1A) increases the expression of PDK1 by transcriptional regulation.
  Evidence (PMID 16517405; Homo sapiens): Activation of glycolytic genes by HIF-1 is considered critical for metabolic adaptation to hypoxia through increased conversion of glucose to pyruvate and subsequently to lactate. We found that HIF-1 also actively suppresses metabolism through the tricarboxylic acid cycle (TCA) by directly trans-activating the gene encoding pyruvate dehydrogenase kinase 1 (PDK1). PDK1 inactivates the TCA cycle enzyme, pyruvate dehydrogenase (PDH), which converts pyruvate to acetyl-CoA.
- HIF1A (Hypoxia-inducible factor 1-alpha) increases the expression of PDK1 by transcriptional regulation.
  Evidence (PMID 16517405; Homo sapiens, P493-6 cell): Activation of glycolytic genes by HIF-1 is considered critical for metabolic adaptation to hypoxia through increased conversion of glucose to pyruvate and subsequently to lactate. We found that HIF-1 also actively suppresses metabolism through the tricarboxylic acid cycle (TCA) by directly trans-activating the gene encoding pyruvate dehydrogenase kinase 1 (PDK1). PDK1 inactivates the TCA cycle enzyme, pyruvate dehydrogenase (PDH), which converts pyruvate to acetyl-CoA.